Organism: Homo sapiens
Source: miRTarBase
Content: experimentally tested microRNA to target interactions; genes are those of the organism named

Weak evidence from HITS-CLIP, PMID 19536157 (22):
ATOSB, THBS2, ELOVL7, PDP2, TMT1A, PALM, IFNGR2, RNF217, VMA12, OSTM1, HLA-B, NPVF, MACC1, DTX1, FMNL3, MOB3A, SOCS6, MRPS15, EPHB4, SZT2, BSDC1, MUC17

Weak evidence from HITS-CLIP, PMID 21572407 (19):
- XPNPEP3 (X-prolyl aminopeptidase 3)
- LIX1L (limb and CNS expressed 1 like)
- MRPS14 (mitochondrial ribosomal protein S14)
- GK5 (glycerol kinase 5)
- CRIPT (CXXC repeat containing interactor of PDZ3 domain)
- SIRAL2 (SIR2 antiphage like 2)
- AXL (AXL receptor tyrosine kinase)
- TIMM50 (translocase of inner mitochondrial membrane 50)
- CDC6 (cell division cycle 6)
- AHSA2P (activator of HSP90 ATPase homolog 2, pseudogene)
- TRA2B (transformer 2 beta homolog)
- H6PD (hexose-6-phosphate dehydrogenase/glucose 1-dehydrogenase)
- CFAP97D1 (CFAP97 domain containing 1)
- PDK3 (pyruvate dehydrogenase kinase 3)
- NUDT4 (nudix hydrolase 4)
- PPFIBP1 (PPFIB scaffold protein 1)
- KIAA1671 (KIAA1671)
- ANP32E (acidic nuclear phosphoprotein 32 family member E)
- TMEM170A (transmembrane protein 170A)

Weak evidence from HITS-CLIP, PMID 23313552 (26):
- TASOR (transcription activation suppressor)
- CLN8 (CLN8 transmembrane ER and ERGIC protein)
- SPAG9 (sperm associated antigen 9)
- ACAD8 (acyl-CoA dehydrogenase family member 8)
- PHAX (phosphorylated adaptor for RNA export)
- ZNF574 (zinc finger protein 574)
- UBXN7 (UBX domain protein 7)
- ZNF394 (zinc finger protein 394)
- AMD1 (adenosylmethionine decarboxylase 1)
- SAR1B (secretion associated Ras related GTPase 1B)
- USP6NL (USP6 N-terminal like)
- TACR3 (tachykinin receptor 3)
- CARD8 (caspase recruitment domain family member 8)
- B4GALT7 (beta-1,4-galactosyltransferase 7)
- APOC3 (apolipoprotein C3)
- HHIP (hedgehog interacting protein)
- RIMKLB (ribosomal modification protein rimK like family member B)
- FRRS1 (ferric chelate reductase 1)
- SLC5A5 (solute carrier family 5 member 5)
- NHLRC2 (NHL repeat containing 2)
- XIAP (X-linked inhibitor of apoptosis)
- ZNF708 (zinc finger protein 708)
- DCAF16 (DDB1 and CUL4 associated factor 16)
- TIAL1 (TIA1 cytotoxic granule associated RNA binding protein like 1)
- AHCY (adenosylhomocysteinase)
- ICOSLG (inducible T cell costimulator ligand)

Weak evidence from HITS-CLIP, PMID 23824327 (46):
- AGTRAP (angiotensin II receptor associated protein)
- B3GALT5 (beta-1,3-galactosyltransferase 5)
- BAG4 (BAG cochaperone 4)
- BSND (barttin CLCNK type accessory subunit beta)
- C1orf210 (chromosome 1 open reading frame 210)
- C2CD2L (C2CD2 like)
- CALCOCO2 (calcium binding and coiled-coil domain 2)
- CALHM5 (calcium homeostasis modulator family member 5)
- CCL16 (C-C motif chemokine ligand 16)
- CFHR5 (complement factor H related 5)
- CLEC2D (C-type lectin domain family 2 member D)
- CLEC4D (C-type lectin domain family 4 member D)
- CTU1 (cytosolic thiouridylase subunit 1)
- DUSP10 (dual specificity phosphatase 10)
- EPX (eosinophil peroxidase)
- F2 (coagulation factor II, thrombin)
- HEYL (hes related family bHLH transcription factor with YRPW motif like)
- HHAT (hedgehog acyltransferase)
- KANK2 (KN motif and ankyrin repeat domains 2)
- KLF2 (KLF transcription factor 2)
- LRRTM2 (leucine rich repeat transmembrane neuronal 2)
- LSAMP (limbic system associated membrane protein)
- MC2R (melanocortin 2 receptor)
- MEI1 (meiotic double-stranded break formation protein 1)
- MYO1F (myosin IF)
- NAV2 (neuron navigator 2)
- NCKAP1 (NCK associated protein 1)
- NHERF2 (NHERF family PDZ scaffold protein 2)
- NR2F2 (nuclear receptor subfamily 2 group F member 2)
- OLIG3 (oligodendrocyte transcription factor 3)
- PDE3A (phosphodiesterase 3A)
- PIGG (phosphatidylinositol glycan anchor biosynthesis class G (EMM blood group))
- PLEKHA6 (pleckstrin homology domain containing A6)
- PRCP (prolylcarboxypeptidase)
- PTPN3 (protein tyrosine phosphatase non-receptor type 3)
- SP9 (Sp9 transcription factor)
- SPATA17 (spermatogenesis associated 17)
- STAT5A (signal transducer and activator of transcription 5A)
- SYTL4 (synaptotagmin like 4)
- TAB1 (TGF-beta activated kinase 1 (MAP3K7) binding protein 1)
- TBC1D13 (TBC1 domain family member 13)
- TECPR2 (tectonin beta-propeller repeat containing 2)
- UFM1 (ubiquitin fold modifier 1)
- UTP20 (UTP20 small subunit processome component)
- VLDLR (very low density lipoprotein receptor)
- WSCD2 (WSC domain sialate O sulfotransferase 2)

Weak evidence from HITS-CLIP, PMID 24906430 (4):
- ACSM2A (acyl-CoA synthetase medium chain family member 2A)
- CD300E (CD300e molecule)
- RREB1 (ras responsive element binding protein 1)
- ABCF3 (ATP binding cassette subfamily F member 3)

Weak evidence from HITS-CLIP, PMID 27418678 (6):
MRPS23, LMAN2L, TESPA1, CNTLN, POTED, SMIM7

Weak evidence from PAR-CLIP, HITS-CLIP, PMID 21572407 (2):
ULK1 IRGQ

Weak evidence from PAR-CLIP, PMID 20371350 (2):
BICRA, DIP2A

Weak evidence from PAR-CLIP, PMID 21572407 (10):
- SLC25A43 (solute carrier family 25 member 43)
- ZNF280B (zinc finger protein 280B)
- MAP2K4 (mitogen-activated protein kinase kinase 4)
- MRPS10 (mitochondrial ribosomal protein S10)
- MAPKAPK5 (MAPK activated protein kinase 5)
- CNNM3 (cyclin and CBS domain divalent metal cation transport mediator 3)
- RPS15A (ribosomal protein S15a)
- BAMBI (BMP and activin membrane bound inhibitor)
- ARHGAP18 (Rho GTPase activating protein 18)
- TOR1AIP1 (torsin 1A interacting protein 1)

Weak evidence from PAR-CLIP, PMID 22012620 (7):
- SULT1B1 (sulfotransferase family 1B member 1)
- TIMM17A (translocase of inner mitochondrial membrane 17A)
- PLSCR4 (phospholipid scramblase 4)
- MRM3 (mitochondrial rRNA methyltransferase 3)
- PTGER3 (prostaglandin E receptor 3)
- FSIP2 (fibrous sheath interacting protein 2)
- FAR2 (fatty acyl-CoA reductase 2)

Weak evidence from PAR-CLIP, PMID 22100165 (2):
- TPST2 (tyrosylprotein sulfotransferase 2)
- MCF2L2 (MCF.2 cell line derived transforming sequence-like 2)

Weak evidence from PAR-CLIP, PMID 22291592 (1):
XPR1

Weak evidence from PAR-CLIP, PMID 23446348 (5):
- EBNA1BP2 (EBNA1 binding protein 2)
- FHL2 (four and a half LIM domains 2)
- PLA2G2C (phospholipase A2 group IIC)
- S1PR2 (sphingosine-1-phosphate receptor 2)
- USP9X (ubiquitin specific peptidase 9 X-linked)

Weak evidence from PAR-CLIP, PMID 23592263 (2):
- USP12P1 (USP12 pseudogene 1)
- CBX7 (chromobox 7)

Weak evidence from PAR-CLIP, PMID 24398324 (1):
ODF2L

Weak evidence from PAR-CLIP, PMID 26701625 (1):
- SOCS7 (suppressor of cytokine signaling 7)

Weak evidence from PAR-CLIP, PMID 27292025 (16):
- TRUB2 (TruB pseudouridine synthase family member 2)
- SRP19 (signal recognition particle 19)
- ATIC (5-aminoimidazole-4-carboxamide ribonucleotide formyltransferase/IMP cyclohydrolase)
- SLC48A1 (solute carrier family 48 member 1)
- ZBTB8A (zinc finger and BTB domain containing 8A)
- LINC01556 (long independently transcribed non-coding RNA 1556)
- NCBP3 (nuclear cap binding subunit 3)
- GPI (glucose-6-phosphate isomerase)
- CD3D (CD3 delta subunit of T-cell receptor complex)
- ZNF329 (zinc finger protein 329)
- TPM3 (tropomyosin 3)
- PSD4 (pleckstrin and Sec7 domain containing 4)
- TMED4 (transmembrane p24 trafficking protein 4)
- ARHGAP29 (Rho GTPase activating protein 29)
- CHMP1B (charged multivesicular body protein 1B)
- LDLR (low density lipoprotein receptor)

microRNA: hsa-miR-6818-3p
